L-arginine biosynthesis in Bacillus cereus (strain ATCC 10987 / NRS 248)

Class: Amino-acid biosynthesis

Regulator: Arginine repressor, gene argR2 (BCE_4247), UniProt Q731B9
  Location: Cytoplasm
  Function: Regulates arginine biosynthesis genes.

Sub-pathway: L-ornithine and N-acetyl-L-glutamate from L-glutamate and N(2)-acetyl-L-ornithine (cyclic)
Step 1 of 1: Arginine biosynthesis bifunctional protein ArgJ, gene argJ (BCE_4202), UniProt P62057, EC 2.3.1.35, 2.3.1.1
  N(2)-acetyl-L-ornithine + L-glutamate = N-acetyl-L-glutamate + L-ornithine [RHEA:15349]
  L-glutamate + acetyl-CoA = N-acetyl-L-glutamate + CoA + H(+) [RHEA:24292]
  Location: Cytoplasm
  Function: Catalyzes two activities which are involved in the cyclic version of arginine biosynthesis: the synthesis of N-acetylglutamate from glutamate and acetyl-CoA as the acetyl donor, and of ornithine by transacetylation between N(2)-acetylornithine and glutamate.
  Evidence for the pathway: by sequence model

Sub-pathway: N(2)-acetyl-L-ornithine from L-glutamate
Step 1 of 4: Arginine biosynthesis bifunctional protein ArgJ, gene argJ (BCE_4202), UniProt P62057, EC 2.3.1.35, 2.3.1.1
  N(2)-acetyl-L-ornithine + L-glutamate = N-acetyl-L-glutamate + L-ornithine [RHEA:15349]
  L-glutamate + acetyl-CoA = N-acetyl-L-glutamate + CoA + H(+) [RHEA:24292]
  Location: Cytoplasm
  Evidence for the pathway: by sequence model
Step 2 of 4: Acetylglutamate kinase, gene argB (BCE_4201), UniProt Q731G5, EC 2.7.2.8
  N-acetyl-L-glutamate + ATP = N-acetyl-L-glutamyl 5-phosphate + ADP [RHEA:14629]
  Location: Cytoplasm
  Function: Catalyzes the ATP-dependent phosphorylation of N-acetyl-L-glutamate.
  Evidence for the pathway: by sequence model
Step 3 of 4: N-acetyl-gamma-glutamyl-phosphate reductase, gene argC (BCE_4203), UniProt Q731G3, EC 1.2.1.38
  N-acetyl-L-glutamate 5-semialdehyde + phosphate + NADP(+) = N-acetyl-L-glutamyl 5-phosphate + NADPH + H(+) [RHEA:21588]
  Location: Cytoplasm
  Function: Catalyzes the NADPH-dependent reduction of N-acetyl-5-glutamyl phosphate to yield N-acetyl-L-glutamate 5-semialdehyde.
  Evidence for the pathway: by sequence model

Sub-pathway: carbamoyl phosphate from bicarbonate
Step 1 of 1: Carbamoyl phosphate synthase small chain, gene carA (BCE_3932), UniProt Q732I2, EC 6.3.5.5
  hydrogencarbonate + L-glutamine + 2 ATP + H2O = carbamoyl phosphate + L-glutamate + 2 ADP + phosphate + 2 H(+) [RHEA:18633]
  L-glutamine + H2O = L-glutamate + NH4(+) [RHEA:15889]
  Evidence for the pathway: by sequence model
Step 1 of 1: Carbamoyl phosphate synthase large chain, gene carB (BCE_3931), UniProt Q732I3, EC 6.3.4.16, 6.3.5.5
  hydrogencarbonate + L-glutamine + 2 ATP + H2O = carbamoyl phosphate + L-glutamate + 2 ADP + phosphate + 2 H(+) [RHEA:18633]
  hydrogencarbonate + NH4(+) + 2 ATP = carbamoyl phosphate + 2 ADP + phosphate + 2 H(+) [RHEA:18029]
  Cofactors: Mg(2+), Mn(2+)
  Function: Large subunit of the glutamine-dependent carbamoyl phosphate synthetase (CPSase). CPSase catalyzes the formation of carbamoyl phosphate from the ammonia moiety of glutamine, carbonate, and phosphate donated by ATP, constituting the first step of 2 biosynthetic pathways, one leading to arginine and/or urea and the other to pyrimidine nucleotides. The large subunit (synthetase) binds the substrates ammonia (free or transferred from glutamine from the small subunit), hydrogencarbonate and ATP and carries out an ATP-coupled ligase reaction, activating hydrogencarbonate by forming carboxy phosphate which reacts with ammonia to form carbamoyl phosphate.
  Evidence for the pathway: by sequence model

Sub-pathway: L-arginine from L-ornithine and carbamoyl phosphate
Step 1 of 3: Ornithine carbamoyltransferase, gene argF (BCE_4199), UniProt Q731G7, EC 2.1.3.3
  carbamoyl phosphate + L-ornithine = L-citrulline + phosphate + H(+) [RHEA:19513]
  Location: Cytoplasm
  Function: Reversibly catalyzes the transfer of the carbamoyl group from carbamoyl phosphate (CP) to the N(epsilon) atom of ornithine (ORN) to produce L-citrulline.
  Evidence for the pathway: by sequence model
Step 2 of 3: Argininosuccinate synthase, gene argG (BCE_4765), UniProt P61520, EC 6.3.4.5
  L-citrulline + L-aspartate + ATP = 2-(N(omega)-L-arginino)succinate + AMP + diphosphate + H(+) [RHEA:10932]
  Location: Cytoplasm
  Evidence for the pathway: by sequence model
Step 3 of 3: Argininosuccinate lyase, gene argH (BCE_4764), UniProt Q72ZA4, EC 4.3.2.1
  2-(N(omega)-L-arginino)succinate = fumarate + L-arginine [RHEA:24020]
  Location: Cytoplasm
  Evidence for the pathway: by sequence model
